Pathway figure: Pyroptosis canonical pathway and non-canonical pathway
Paper: New Insights into the Mechanisms of Pyroptosis and Implications for Diabetic Kidney Disease. Jinwen Lin, et al. Int J Mol Sci. 2020 Oct;21(19):7057. PMC7583981, Figure 1
Automatic matches of the figure's words to Homo sapiens gene names (unchecked): AIM2, NLRC4, NLRP3, GSDMD

Caption: Pyroptosis canonical pathway and non-canonical pathway. Working as the molecular switch of pyroptosis, inflammasomes consist of a sensor PRRs, an adaptor ASC, and an effector pro-caspase-1. During pyroptosis canonical pathway, DAMPs and PAMPs are identified by PRRs, promoting the combination of PRR’s PYD with ASC, thus recruiting pro-caspase-1 and priming complete inflammasome. Activated inflammasome triggers caspase-1 and cleaves GSDMD into GSDMD-NT, which inserts into cell membrane and resulting pore formation, accompanied by the secretion of IL-1β, IL-18. Whereas in non-canonical pathway, it’s caspase-4/5/8/11 that are activated by intracellular LPS or toxins, leading to the same cascaded reactions. PRRs, pattern recognition receptors; ASC, apoptosis-associated speck-like protein; DAMPs, damage-associated molecular patterns; PAMPs, pathogen-associated molecular patterns; GSDMD, gasderminD; LPS, lipopolysaccharides; LRR, leucine rich repeat; PYD, pyrin domain; NACTH, NACTH domain; FIND, Function-to-find domain; GSDMD-NT, GSDMD-N-terminal.
